sodium arsenite (part 53 of 66)
Homo sapiens, Comparative Toxicogenomics Database, MeSH C017947

- sodium arsenite results in decreased cellular glucose homeostasis, in Neural Stem Cells, Cell Line, Tumor (PMID 29526746)
- [sodium arsenite results in decreased cellular glucose homeostasis] which results in decreased abundance of Glucose, in Neural Stem Cells, Cell Line, Tumor (PMID 29526746)
- protocatechualdehyde inhibits the reaction [sodium arsenite results in increased cellular hyperosmotic salinity response], in Erythrocytes (PMID 29732668)
- protocatechualdehyde inhibits the reaction [[sodium arsenite results in increased cellular hyperosmotic salinity response] which results in increased positive regulation of cytolysis], in Erythrocytes (PMID 29732668)
- sodium arsenite results in increased cellular hyperosmotic salinity response, in Erythrocytes (PMID 29732668)
- [sodium arsenite results in increased cellular hyperosmotic salinity response] which results in increased positive regulation of cytolysis, in Erythrocytes (PMID 29732668)
- ferrostatin-1 inhibits the reaction [[[sodium arsenite results in increased abundance of Arsenic] which affects cellular iron ion homeostasis] which results in increased abundance of Iron], in Kidney, Cell Line, Transformed (PMID 37879473)
- salvianolic acid A inhibits the reaction [[[sodium arsenite results in increased abundance of Arsenic] which affects cellular iron ion homeostasis] which results in increased abundance of Iron], in Kidney, Cell Line, Transformed (PMID 37879473)
- [sodium arsenite results in increased abundance of Arsenic] which affects cellular iron ion homeostasis, in Kidney, Cell Line, Transformed (PMID 37879473)
- [[sodium arsenite results in increased abundance of Arsenic] which affects cellular iron ion homeostasis] which results in increased abundance of Iron, in Kidney, Cell Line, Transformed (PMID 37879473)
- 1 alpha-hydroxyergocalciferol promotes the reaction [sodium arsenite results in decreased cellular metabolic process], in Lymphocytes, Cell Line, Tumor (PMID 28586017)
- 3-(4-methylphenylsulfonyl)-2-propenenitrile inhibits the reaction [sodium arsenite results in decreased cellular metabolic process], in HeLa Cells (PMID 35298964)
- 4,6-dimorpholino-N-(4-nitrophenyl)-1,3,5-triazin-2-amine promotes the reaction [[sodium arsenite affects cellular metabolic process] which results in increased abundance of Lactic Acid], in Ureter, Epithelial Cells, Cell Line, Transformed (PMID 38977090)
- Acetylcysteine inhibits the reaction [sodium arsenite results in decreased cellular metabolic process], in Liver, Cell Line (PMID 32506763)
- Acetylcysteine inhibits the reaction [sodium arsenite results in decreased cellular metabolic process], in HaCaT Cells (PMID 31004932)
- Acetylcysteine inhibits the reaction [sodium arsenite results in decreased cellular metabolic process], in Lung, Cell Line, Tumor (PMID 34861471)
- ACSL4 protein affects the reaction [sodium arsenite affects cellular metabolic process], in Fetus, Hepatocytes, Cell Line (PMID 32593899)
- AKT1 protein affects the reaction [sodium arsenite results in decreased cellular metabolic process], in Breast, Cell Line, Tumor (PMID 33256086)
- AKT activator SC79 affects the reaction [Lapatinib affects the reaction [sodium arsenite affects cellular metabolic process]], in Urothelium, Cell Line, Transformed (PMID 32890875)
- ATG5 protein affects the reaction [sodium arsenite results in decreased cellular metabolic process], in Human Umbilical Vein Endothelial Cells, Cell Line (PMID 38678786)
- bafilomycin A1 promotes the reaction [sodium arsenite results in decreased cellular metabolic process], in Human Umbilical Vein Endothelial Cells, Cell Line (PMID 38678786)
- benzyloxycarbonylvalyl-alanyl-aspartyl fluoromethyl ketone inhibits the reaction [sodium arsenite results in decreased cellular metabolic process], in Human Umbilical Vein Endothelial Cells, Cell Line (PMID 38678786)
- Buthionine Sulfoximine promotes the reaction [sodium arsenite results in decreased cellular metabolic process], in HeLa Cells (PMID 35298964)
- Buthionine Sulfoximine promotes the reaction [[sodium arsenite results in increased abundance of arsenite] which results in decreased cellular metabolic process], in Neural Stem Cells (PMID 31272005)
- CASP3 protein affects the reaction [bafilomycin A1 promotes the reaction [sodium arsenite results in decreased cellular metabolic process]], in Human Umbilical Vein Endothelial Cells, Cell Line (PMID 38678786)
- CASP3 protein affects the reaction [NBR1 protein affects the reaction [sodium arsenite results in decreased cellular metabolic process]], in Human Umbilical Vein Endothelial Cells, Cell Line (PMID 38678786)
- CASP3 protein affects the reaction [sodium arsenite results in decreased cellular metabolic process], in Human Umbilical Vein Endothelial Cells, Cell Line (PMID 38678786)
- CASP8 protein affects the reaction [bafilomycin A1 promotes the reaction [sodium arsenite results in decreased cellular metabolic process]], in Human Umbilical Vein Endothelial Cells, Cell Line (PMID 38678786)
- CASP8 protein affects the reaction [NBR1 protein affects the reaction [sodium arsenite results in decreased cellular metabolic process]], in Human Umbilical Vein Endothelial Cells, Cell Line (PMID 38678786)
- CASP8 protein affects the reaction [sodium arsenite results in decreased cellular metabolic process], in Human Umbilical Vein Endothelial Cells, Cell Line (PMID 38678786)
- Deoxyglucose inhibits the reaction [sodium arsenite results in increased cellular metabolic process], in Ureter, Epithelial Cells, Cell Line, Transformed (PMID 38977090)
- ERBB2 protein affects the reaction [sodium arsenite affects cellular metabolic process], in Urothelium, Cell Line, Transformed (PMID 32890875)
- ferrostatin-1 affects the reaction [[sodium arsenite results in increased abundance of Arsenic] which affects cellular metabolic process], in Kidney, Cell Line, Transformed (PMID 37879473)
- ferrostatin-1 inhibits the reaction [sodium arsenite results in decreased cellular metabolic process], in Fetus, Hepatocytes, Cell Line (PMID 32593899)
- Folic Acid inhibits the reaction [sodium arsenite results in decreased cellular metabolic process], in HEK293 Cells (PMID 26537450)
- Glutamine deficiency inhibits the reaction [sodium arsenite results in increased cellular metabolic process], in Urothelium, Cell Line, Transformed (PMID 33781819)
- HIF1A protein affects the reaction [[sodium arsenite affects cellular metabolic process] which results in increased abundance of Lactic Acid], in Ureter, Epithelial Cells, Cell Line, Transformed (PMID 38977090)
- HNRNPA2B1 protein affects the reaction [sodium arsenite results in decreased cellular metabolic process], in HaCaT Cells (PMID 37061066)
- Lapatinib affects the reaction [sodium arsenite affects cellular metabolic process], in Urothelium, Cell Line, Transformed (PMID 32890875)
- METTL3 protein affects the reaction [sodium arsenite results in decreased cellular metabolic process], in HaCaT Cells (PMID 36368553, 37061066)
- METTL3 protein promotes the reaction [sodium arsenite results in decreased cellular metabolic process], in HaCaT Cells (PMID 36368553)
- MFN2 protein affects the reaction [sodium arsenite affects cellular metabolic process], in Fetus, Hepatocytes, Cell Line (PMID 32593899)
- MIR21 affects the reaction [sodium arsenite results in decreased cellular metabolic process], in HeLa Cells (PMID 35298964)
- monoisoamyl-2,3-dimercaptosuccinate inhibits the reaction [sodium arsenite results in increased cellular metabolic process], in Epithelial Cells, Cell Line, Tumor (PMID 32474354)
- NBR1 protein affects the reaction [sodium arsenite results in decreased cellular metabolic process], in Human Umbilical Vein Endothelial Cells, Cell Line (PMID 38678786)
- NBR1 protein inhibits the reaction [sodium arsenite results in decreased cellular metabolic process], in Human Umbilical Vein Endothelial Cells, Cell Line (PMID 38678786)
- NFE2L1 protein alternative form inhibits the reaction [[sodium arsenite results in increased abundance of Arsenic] which results in decreased cellular metabolic process], in HaCaT Cells (PMID 32188015)
- NFE2L2 protein affects the reaction [pterostilbene inhibits the reaction [sodium arsenite results in decreased cellular metabolic process]], in HaCaT Cells (PMID 31139082)
- oxymatrine inhibits the reaction [sodium arsenite results in increased cellular metabolic process], in Hepatic Stellate Cells, Cell Line, Transformed (PMID 33241020)
- [PRDX1 protein affects the susceptibility to sodium arsenite] which affects cellular metabolic process, in HEK293 Cells (PMID 38067110)
- [PTEN protein affects the susceptibility to sodium arsenite] which affects cellular metabolic process, in Astrocytes, Cell Line, Tumor (PMID 33256086)
- pterostilbene inhibits the reaction [sodium arsenite results in decreased cellular metabolic process], in HaCaT Cells (PMID 31139082)
- pyrazolanthrone inhibits the reaction [sodium arsenite results in decreased cellular metabolic process], in Lung, Cell Line, Tumor (PMID 34861471)
- Rosiglitazone inhibits the reaction [sodium arsenite results in decreased cellular metabolic process], in Fetus, Hepatocytes, Cell Line (PMID 32593899)
- roxadustat promotes the reaction [[sodium arsenite affects cellular metabolic process] which results in increased abundance of Lactic Acid], in Ureter, Epithelial Cells, Cell Line, Transformed (PMID 38977090)
- salvianolic acid A affects the reaction [[sodium arsenite results in increased abundance of Arsenic] which affects cellular metabolic process], in Kidney, Cell Line, Transformed (PMID 37879473)
- SB 203580 affects the reaction [Lapatinib affects the reaction [sodium arsenite affects cellular metabolic process]], in Urothelium, Cell Line, Transformed (PMID 32890875)
- SB 203580 promotes the reaction [sodium arsenite results in decreased cellular metabolic process], in Lung, Cell Line, Tumor (PMID 34861471)
- Sirolimus inhibits the reaction [[sodium arsenite affects cellular metabolic process] which results in increased abundance of Lactic Acid], in Ureter, Epithelial Cells, Cell Line, Transformed (PMID 38977090)
- SLC2A3 protein affects the reaction [[PRDX1 protein affects the susceptibility to sodium arsenite] which affects cellular metabolic process], in HEK293 Cells (PMID 38067110)
- SLC2A3 protein affects the reaction [sodium arsenite results in decreased cellular metabolic process], in HEK293 Cells (PMID 38067110)
- SLC2A3 protein affects the reaction [sodium arsenite results in decreased cellular metabolic process], in MDA-MB-231 Cells (PMID 38067110)
- [SLC2A3 protein results in increased susceptibility to sodium arsenite] which results in decreased cellular metabolic process, in HEK293 Cells (PMID 38067110)
- SOCS3 protein affects the reaction [METTL3 protein affects the reaction [sodium arsenite results in decreased cellular metabolic process]], in HaCaT Cells (PMID 36368553)
- sodium arsenite affects cellular metabolic process, in Urothelium, Cell Line, Transformed (PMID 32890875)
- sodium arsenite affects cellular metabolic process, in Hepatic Stellate Cells, Cell Line, Transformed (PMID 35850069)
- sodium arsenite affects cellular metabolic process, in Ureter, Epithelial Cells, Cell Line, Transformed (PMID 38977090)
- sodium arsenite affects cellular metabolic process, in Colon, Cell Line, Tumor (PMID 36989763)
- [sodium arsenite affects cellular metabolic process] which results in decreased abundance of Glutamic Acid, in Colon, Cell Line, Tumor (PMID 36989763)
- [sodium arsenite affects cellular metabolic process] which results in decreased abundance of Ketoglutaric Acids, in Colon, Cell Line, Tumor (PMID 36989763)
- [sodium arsenite affects cellular metabolic process] which results in increased abundance of fumaric acid, in Ureter, Epithelial Cells, Cell Line, Transformed (PMID 38977090)
- [sodium arsenite affects cellular metabolic process] which results in increased abundance of Glutamic Acid, in Ureter, Epithelial Cells, Cell Line, Transformed (PMID 38977090)
- [sodium arsenite affects cellular metabolic process] which results in increased abundance of Lactic Acid, in Ureter, Epithelial Cells, Cell Line, Transformed (PMID 38977090)
- [sodium arsenite affects cellular metabolic process] which results in increased abundance of Malates, in Ureter, Epithelial Cells, Cell Line, Transformed (PMID 38977090)
- sodium arsenite results in decreased cellular metabolic process, in HEK293 Cells (PMID 26537450, 38067110)
- sodium arsenite results in decreased cellular metabolic process, in Liver, Cell Line (PMID 32506763, 34920032)
- sodium arsenite results in decreased cellular metabolic process, in HaCaT Cells (PMID 31004932, 31139082, 36368553)
- sodium arsenite results in decreased cellular metabolic process, in Breast, Cell Line, Tumor (PMID 33256086)
- sodium arsenite results in decreased cellular metabolic process, in Fetus, Hepatocytes, Cell Line (PMID 32593899)
- sodium arsenite results in decreased cellular metabolic process, in Lymphocytes, Cells, Cultured (PMID 32905139)
- sodium arsenite results in decreased cellular metabolic process, in A549 Cells (PMID 34798143)
- sodium arsenite results in decreased cellular metabolic process, in Bronchi, Epithelial Cells, Cell Line (PMID 34798143)
- sodium arsenite results in decreased cellular metabolic process, in Hepatic Stellate Cells, Cell Line, Transformed (PMID 36089002)
- sodium arsenite results in decreased cellular metabolic process, in Kidney Tubules, Proximal, Cells, Cultured (PMID 36586010)
- sodium arsenite results in decreased cellular metabolic process, in Lymphocytes, Cell Line, Tumor (PMID 28586017)
- sodium arsenite results in decreased cellular metabolic process, in Hep G2 Cells (PMID 28314151)
- sodium arsenite results in decreased cellular metabolic process, in Skin, Keratinocytes, Cell Line (PMID 28314151)
- sodium arsenite results in decreased cellular metabolic process, in Lung, Cell Line, Tumor (PMID 34861471, 36958258)
- sodium arsenite results in decreased cellular metabolic process, in HeLa Cells (PMID 35298964)
- sodium arsenite results in decreased cellular metabolic process, in Neurons, Cell Line, Tumor (PMID 37853848)
- sodium arsenite results in decreased cellular metabolic process, in MDA-MB-231 Cells (PMID 38067110)
- sodium arsenite results in decreased cellular metabolic process, in Liver, Cell Line, Tumor (PMID 39756915)
- sodium arsenite results in decreased cellular metabolic process, in Colon, Cell Line, Tumor (PMID 36989763)
- sodium arsenite results in decreased cellular metabolic process, in Human Umbilical Vein Endothelial Cells, Cell Line (PMID 38678786)
- sodium arsenite results in decreased cellular metabolic process, in Neural Stem Cells (PMID 38228842)
- [sodium arsenite results in increased abundance of Arsenic] which affects cellular metabolic process, in Kidney, Cell Line, Transformed (PMID 37879473)
- [[sodium arsenite results in increased abundance of Arsenic] which co-treated with Genistein] results in decreased cellular metabolic process, in Urothelium, Epithelial Cells, Cell Line, Transformed (PMID 33396024)
- [sodium arsenite results in increased abundance of Arsenic] which results in decreased cellular metabolic process, in A549 Cells (PMID 32930475)
- [sodium arsenite results in increased abundance of Arsenic] which results in decreased cellular metabolic process, in HaCaT Cells (PMID 32031413, 32188015)
- [sodium arsenite results in increased abundance of Arsenic] which results in decreased cellular metabolic process, in Human Umbilical Vein Endothelial Cells (PMID 36669534)
- [sodium arsenite results in increased abundance of Arsenic] which results in decreased cellular metabolic process, in Neurons, Cell Line, Tumor (PMID 38056122)
- [sodium arsenite results in increased abundance of arsenite] which results in decreased cellular metabolic process, in Neural Stem Cells (PMID 31272005)
- [sodium arsenite results in increased abundance of arsenite] which results in decreased cellular metabolic process, in U937 Cells (PMID 34453993)
- [sodium arsenite results in increased abundance of arsenite] which results in decreased cellular metabolic process, in Urinary Bladder, Epithelial Cells, Cell Line, Transformed (PMID 38630284)
- sodium arsenite results in increased cellular metabolic process, in Lung, Epithelial Cells, Cells, Cultured (PMID 32201329)
- sodium arsenite results in increased cellular metabolic process, in Epithelial Cells, Cell Line, Tumor (PMID 32474354)
- sodium arsenite results in increased cellular metabolic process, in Urothelium, Cell Line, Transformed (PMID 33781819)
- sodium arsenite results in increased cellular metabolic process, in Hepatic Stellate Cells, Cell Line, Transformed (PMID 33241020)
- sodium arsenite results in increased cellular metabolic process, in Ureter, Epithelial Cells, Cell Line, Transformed (PMID 38977090)
- SQSTM1 protein affects the reaction [sodium arsenite results in decreased cellular metabolic process], in Human Umbilical Vein Endothelial Cells, Cell Line (PMID 38678786)
- TAX1BP1 protein affects the reaction [sodium arsenite results in decreased cellular metabolic process], in Human Umbilical Vein Endothelial Cells, Cell Line (PMID 38678786)
- U 0126 affects the reaction [ERBB2 protein affects the reaction [sodium arsenite affects cellular metabolic process]], in Urothelium, Cell Line, Transformed (PMID 32890875)
- sodium arsenite results in decreased cellular respiration, in Colon, Cell Line, Tumor, Mitochondria (PMID 36989763)
- sodium arsenite results in decreased cellular respiration, in Neural Stem Cells (PMID 38228842)
- sodium arsenite affects the reaction [Cisplatin affects cellular response to cisplatin], in Ovary, Cell Line, Tumor (PMID 21696631)
- Acetylcysteine affects the reaction [sodium arsenite results in increased cellular response to DNA damage stimulus], in Colon, Cell Line, Tumor (PMID 28690196)
- Acetylcysteine inhibits the reaction [[HRAS protein mutant form results in increased susceptibility to sodium arsenite] which affects cellular response to DNA damage stimulus], in Urinary Bladder, Epithelium, Cells, Cultured (PMID 25199681)
- Acetylcysteine inhibits the reaction [sodium arsenite results in increased cellular response to DNA damage stimulus], in HCT116 Cells (PMID 28690196)
- BIX 01294 inhibits the reaction [[sodium arsenite results in increased abundance of Arsenic] which results in increased cellular response to DNA damage stimulus], in HaCaT Cells (PMID 33378118)
- [delphinidin results in increased susceptibility to sodium arsenite] which results in increased cellular response to DNA damage stimulus, in HL-60 Cells (PMID 30125548)
- EHMT2 protein promotes the reaction [[sodium arsenite results in increased abundance of Arsenic] which results in increased cellular response to DNA damage stimulus], in HaCaT Cells (PMID 33378118)
- Ginkgo biloba extract inhibits the reaction [[sodium arsenite results in increased abundance of Arsenic] which results in increased cellular response to DNA damage stimulus], in HaCaT Cells (PMID 33378118)
- [HRAS protein mutant form results in increased susceptibility to sodium arsenite] which results in increased cellular response to DNA damage stimulus, in Urinary Bladder, Epithelium, Cells, Cultured (PMID 25199681)
- SFPQ protein affects the reaction [sodium arsenite affects cellular response to DNA damage stimulus], in Hepatocytes, Cell Line (PMID 32066060)
- SFPQ protein affects the reaction [[sodium arsenite affects cellular response to DNA damage stimulus] which results in increased abundance of 8-Hydroxy-2'-Deoxyguanosine], in Hepatocytes, Cell Line (PMID 32066060)
- sodium arsenite affects cellular response to DNA damage stimulus, in Hep G2 Cells (PMID 24866292)
- sodium arsenite affects cellular response to DNA damage stimulus, in Hepatocytes, Cell Line (PMID 32066060)
- [sodium arsenite affects cellular response to DNA damage stimulus] which results in increased abundance of 8-Hydroxy-2'-Deoxyguanosine, in Hepatocytes, Cell Line (PMID 32066060)
- [sodium arsenite co-treated with monomethylarsonic acid co-treated with Cacodylic Acid] affects cellular response to DNA damage stimulus, in Urinary Bladder, Epithelial Cells, Cells, Cultured (PMID 23192986)
- sodium arsenite promotes the reaction [delphinidin results in increased cellular response to DNA damage stimulus], in HL-60 Cells (PMID 30125548)
- sodium arsenite promotes the reaction [Hydrogen Peroxide results in increased cellular response to DNA damage stimulus], in Urothelium, Cell Line, Transformed (PMID 23994116)
- [sodium arsenite results in increased abundance of Arsenic] which results in increased cellular response to DNA damage stimulus, in HaCaT Cells (PMID 32031413, 33378118)
- sodium arsenite results in increased cellular response to DNA damage stimulus, in HCT116 Cells (PMID 28690196)
- sodium arsenite results in increased cellular response to DNA damage stimulus, in Colon, Cell Line, Tumor (PMID 28690196)
- sodium arsenite results in increased cellular response to DNA damage stimulus, in Liver, Cell Line (PMID 32844245)
- trichostatin A inhibits the reaction [[sodium arsenite results in increased abundance of Arsenic] which results in increased cellular response to DNA damage stimulus], in HaCaT Cells (PMID 32031413)
- sodium arsenite results in increased cellular response to nutrient levels, in HEK293 Cells (PMID 27278863)
- [sodium arsenite results in increased cellular response to nutrient levels] which results in increased positive regulation of transcription by RNA polymerase II, in HEK293 Cells (PMID 27278863)
- [[sodium arsenite results in increased cellular response to oxidative stress] which results in increased positive regulation of stress granule assembly] which results in increased ubiquitination of TARDBP protein, in HEK293 Cells (PMID 31780563)
- sodium arsenite results in increased cellular response to sodium arsenite, in HEK293 Cells (PMID 24391030)
- sodium arsenite affects cellular response to stress, in Skin, Cell Line, Tumor (PMID 3093479)
- sodium arsenite affects cellular response to stress, in Embryonic Structures, Lung, Fibroblasts, Cell Line (PMID 17479414)
- sodium arsenite affects cellular response to toxic substance, in Hep G2 Cells (PMID 24866292)
- N,N,N',N'-tetrakis(2-pyridylmethyl)ethylenediamine promotes the reaction [[sodium arsenite affects cellular response to UV] which results in decreased ubiquitination of PCNA protein], in Keratinocytes, Cells, Cultured (PMID 36087615)
- RAD18 protein affects the reaction [[sodium arsenite affects cellular response to UV] which affects DNA replication], in Keratinocytes, Cells, Cultured (PMID 36087615)
- RAD18 protein affects the reaction [[sodium arsenite affects cellular response to UV] which results in decreased ubiquitination of PCNA protein], in Keratinocytes, Cells, Cultured (PMID 36087615)
- sodium arsenite affects cellular response to UV, in Keratinocytes, Cells, Cultured (PMID 31152818, 36087615)
- [sodium arsenite affects cellular response to UV] which affects DNA replication, in Keratinocytes, Cells, Cultured (PMID 36087615)
- [sodium arsenite affects cellular response to UV] which affects the localization of PCNA protein, in Keratinocytes, Cells, Cultured (PMID 36087615)
- [sodium arsenite affects cellular response to UV] which affects the localization of POLH protein, in Keratinocytes, Cells, Cultured (PMID 36087615)
- [sodium arsenite affects cellular response to UV] which results in decreased cleavage of CASP3 protein, in Keratinocytes, Cells, Cultured (PMID 36087615)
- [sodium arsenite affects cellular response to UV] which results in decreased ubiquitination of PCNA protein, in Keratinocytes, Cells, Cultured (PMID 36087615)
- [sodium arsenite affects cellular response to UV] which results in increased abundance of 8-Hydroxy-2'-Deoxyguanosine, in Keratinocytes, Cells, Cultured (PMID 31152818)
- [sodium arsenite affects cellular response to UV] which results in increased DNA catabolic process, endonucleolytic, in Keratinocytes, Cells, Cultured (PMID 36087615)
- [sodium arsenite affects cellular response to UV] which results in increased expression of H2AX protein, in Keratinocytes, Cells, Cultured (PMID 36087615)
- sodium arsenite affects the reaction [[RAD18 protein affects cellular response to UV] which affects the expression of H2AX protein], in Keratinocytes, Cells, Cultured (PMID 36087615)
- sodium arsenite affects the reaction [[RAD18 protein affects cellular response to UV] which affects the phosphorylation of TP53 protein], in Keratinocytes, Cells, Cultured (PMID 36087615)
- sodium arsenite results in decreased cellular response to UV, in Keratinocytes, Cell Line, Transformed (PMID 28785074)
- [sodium arsenite results in decreased cellular response to UV] which results in decreased positive regulation of apoptotic process, in Keratinocytes, Cell Line, Transformed (PMID 28785074)
- Uric Acid inhibits the reaction [[sodium arsenite affects cellular response to UV] which results in increased abundance of 8-Hydroxy-2'-Deoxyguanosine], in Keratinocytes, Cells, Cultured (PMID 31152818)
- sodium arsenite results in increased cellular senescence, in Hepatic Stellate Cells, Cell Line, Transformed (PMID 36089002)
- sodium arsenite results in increased cGMP biosynthetic process, in Bronchi, Epithelial Cells, Cell Line, Transformed (PMID 27774770)
- [sodium arsenite results in increased cGMP biosynthetic process] which results in increased abundance of Cyclic GMP, in Bronchi, Epithelial Cells, Cell Line, Transformed (PMID 27774770)
- sodium arsenite affects cGMP metabolic process, in Hep G2 Cells (PMID 38734222)
- [sodium arsenite affects cGMP metabolic process] which results in increased abundance of Cyclic GMP, in Hep G2 Cells (PMID 38734222)
- Acetylcysteine inhibits the reaction [sodium arsenite results in decreased cholesterol efflux], in THP-1 Cells, Macrophages (PMID 31150806)
- Decitabine inhibits the reaction [sodium arsenite results in decreased cholesterol efflux], in THP-1 Cells, Macrophages (PMID 31150806)
- sodium arsenite results in decreased cholesterol efflux, in THP-1 Cells, Macrophages (PMID 31150806)
- S-Adenosylmethionine inhibits the reaction [sodium arsenite results in decreased cholesterol homeostasis], in Hep G2 Cells (PMID 39746780)
- sodium arsenite results in decreased cholesterol homeostasis, in Hep G2 Cells (PMID 39746780)
- sodium arsenite affects chromatin organization, in Lung, Cell Line (PMID 25879800)
- sodium arsenite affects chromatin organization, in HeLa Cells (PMID 25879800)
- pterostilbene inhibits the reaction [sodium arsenite results in increased chromatin remodeling], in HaCaT Cells, Cell Nucleus (PMID 31139082)
- [sodium arsenite results in increased abundance of arsenite] which results in increased chromatin remodeling, in U937 Cells (PMID 34453993)
- sodium arsenite results in increased chromatin remodeling, in HaCaT Cells, Cell Nucleus (PMID 31139082)
- sodium arsenite results in increased chromatin remodeling, in Lung, Cell Line, Tumor (PMID 36958258)
- [sodium arsenite results in decreased expression of PTTG1 protein] which affects chromosome organization, in HCT116 Cells (PMID 16338954)
- sodium arsenite affects CMP metabolic process, in Keratinocytes, Cell Line (PMID 29207610)
- sodium arsenite affects coenzyme A metabolic process, in Hep G2 Cells (PMID 38734222)
- [sodium arsenite affects coenzyme A metabolic process] which results in increased abundance of Coenzyme A, in Hep G2 Cells (PMID 38734222)
- sodium arsenite results in decreased contact inhibition, in Bronchi, Cell Line (PMID 29148585)
- [sodium arsenite results in decreased contact inhibition] which results in decreased histone H3-K4 trimethylation, in Bronchi, Cell Line (PMID 29148585)
- [sodium arsenite results in decreased contact inhibition] which results in decreased histone H3-K9 dimethylation, in Bronchi, Cell Line (PMID 29148585)
- sodium arsenite results in decreased creatine biosynthetic process, in Keratinocytes, Cell Line (PMID 29207610)
- sodium arsenite affects cysteine metabolic process, in HeLa Cells, Intracellular Space (PMID 35298964)
- [sodium arsenite affects cysteine metabolic process] which results in increased abundance of Cysteine, in HeLa Cells, Intracellular Space (PMID 35298964)
- [[Cadmium Chloride results in increased abundance of Cadmium] co-treated with [Mercuric Chloride results in increased abundance of Mercury]] promotes the reaction [[sodium arsenite results in increased abundance of Arsenic] which results in increased cysteine-type endopeptidase activity], in Hep G2 Cells (PMID 33497711)
- [sodium arsenite results in increased abundance of Arsenic] which results in increased cysteine-type endopeptidase activity, in Hep G2 Cells (PMID 33497711)
- sodium arsenite results in increased cysteine-type endopeptidase activity, in Liver, Cell Line (PMID 32506763)
- TNFRSF10B protein affects the reaction [sodium arsenite results in increased cysteine-type endopeptidase activity], in Liver, Cell Line (PMID 32506763)
- sodium arsenite results in increased cytidine biosynthetic process, in Keratinocytes, Cell Line (PMID 29207610)
- sodium arsenite affects cytidine metabolic process, in Hep G2 Cells (PMID 38734222)
- [sodium arsenite affects cytidine metabolic process] which results in increased abundance of Cytidine Monophosphate, in Hep G2 Cells (PMID 38734222)
- [sodium arsenite affects cytidine metabolic process] which results in increased abundance of Cytidine Monophosphate N-Acetylneuraminic Acid, in Hep G2 Cells (PMID 38734222)
- [sodium arsenite affects cytidine metabolic process] which results in increased abundance of Zalcitabine, in Hep G2 Cells (PMID 38734222)
- protocatechualdehyde inhibits the reaction [sodium arsenite results in decreased cytochrome-b5 reductase activity, acting on NADH], in Erythrocytes (PMID 29732668)
